Glycolysis in Arabidopsis thaliana
Subsystem of OptFlux repository model AraGEM, a genome-scale metabolic model of Arabidopsis thaliana. It holds 2 reactions and 6 genes.

1. ATP:D-fructose-6-phosphate 1-phosphotransferase (R04779_c), EC 2.7.1.11
   ATP_c + beta-D-Fructose 6-phosphate -> ADP_c + beta-D-Fructose 1,6-bisphosphate  (cytosol)
   Genes: PFK5 [AT2G22480] or PFK3 [AT4G26270] or PFK1 [AT4G29220] or PFK6 [AT4G32840] or PFK7 [AT5G56630] or PFK4 [AT5G61580]

2. ATP:D-fructose-6-phosphate 1-phosphotransferase (R04779_p), EC 2.7.1.11
   ATP_p + beta-D-Fructose 6-phosphate -> ADP_p + beta-D-Fructose 1,6-bisphosphate  (plastid)
   Genes: PFK5 [AT2G22480] or PFK3 [AT4G26270] or PFK1 [AT4G29220] or PFK6 [AT4G32840] or PFK7 [AT5G56630] or PFK4 [AT5G61580]